Reaction: ent-copalyl-diphosphate diphosphate-lyase (dolabradiene-forming)
KEGG reaction R12258

[Equation]
ent-Copalyl diphosphate <=> Dolabradiene + Diphosphate

[Compounds]
- Diphosphate (C00013, H4P2O7)
- ent-Copalyl diphosphate (C06089, C20H36O7P2)
- Dolabradiene (C22008, C20H32)

[Enzymes]
- dolabradiene synthase (EC 4.2.3.196)

[Orthologs]
- dolabradiene synthase (KSL4, K23171)

[Cross-references]
- RHEA: 58163
